RHEA:70967: 3-sulfino-L-alanine(out) + L-glutamate(in) + H(+)(in) = 3-sulfino-L-alanine(in) + L-glutamate(out) + H(+)(out)

Left side:
- 3-sulfino-L-alanine [3-sulfino-L-alanine(1−)] (outside): CHEBI:61085; formula C3H6NO4S, charge -1; SMILES [NH3+][C@@H](CS(=O)[O-])C(=O)[O-]
- L-glutamate [L-glutamate(1−)] (inside): CHEBI:29985; formula C5H8NO4, charge -1; SMILES [NH3+][C@@H](CCC(=O)[O-])C(=O)[O-]
- H(+) [hydron] (inside): CHEBI:15378; formula H, charge 1; SMILES [H+]
Right side:
- 3-sulfino-L-alanine [3-sulfino-L-alanine(1−)] (inside): CHEBI:61085; formula C3H6NO4S, charge -1; SMILES [NH3+][C@@H](CS(=O)[O-])C(=O)[O-]
- L-glutamate [L-glutamate(1−)] (outside): CHEBI:29985; formula C5H8NO4, charge -1; SMILES [NH3+][C@@H](CCC(=O)[O-])C(=O)[O-]
- H(+) [hydron] (outside): CHEBI:15378; formula H, charge 1; SMILES [H+]
Reaction SMILES (left to right): [NH3+][C@@H](CS(=O)[O-])C(=O)[O-].[NH3+][C@@H](CCC(=O)[O-])C(=O)[O-].[H+]>>[NH3+][C@@H](CS(=O)[O-])C(=O)[O-].[NH3+][C@@H](CCC(=O)[O-])C(=O)[O-].[H+]
Status: approved, transport across a membrane, chemically balanced.
Gene Ontology function: GO:0000514 3-sulfino-L-alanine: proton, glutamate antiporter activity

Enzymes curated in Swiss-Prot (9 proteins, 6 organisms):
- Drosophila melanogaster (Fruit fly): Aralar, Electrogenic aspartate/glutamate antiporter Aralar, mitochondrial (Q9VA73; experimental; PMID:33497735)
- Homo sapiens (Human): SLC25A12, Electrogenic aspartate/glutamate antiporter SLC25A12, mitochondrial (O75746; experimental; PMID:11566871); SLC25A13, Electrogenic aspartate/glutamate antiporter SLC25A13, mitochondrial (Q9UJS0; experimental; PMID:11566871)
- Rattus norvegicus (Rat): Slc25a12, Electrogenic aspartate/glutamate antiporter SLC25A12, mitochondrial (F1LX07; experimental; PMID:486467); Slc25a13, Electrogenic aspartate/glutamate antiporter SLC25A13, mitochondrial (F1LZW6; experimental; PMID:486467)
- Macaca fascicularis (Crab-eating macaque) (Cynomolgus monkey): SLC25A13, Electrogenic aspartate/glutamate antiporter SLC25A13, mitochondrial (Q8HXW2; by similarity)
- Mus musculus (Mouse): Slc25a12, Electrogenic aspartate/glutamate antiporter SLC25A12, mitochondrial (Q8BH59; by similarity); Slc25a13, Electrogenic aspartate/glutamate antiporter SLC25A13, mitochondrial (Q9QXX4; by similarity)
- Pongo abelii (Sumatran orangutan) (Pongo pygmaeus abelii): SLC25A12, Electrogenic aspartate/glutamate antiporter SLC25A12, mitochondrial (Q5RBC8; by similarity)

Literature: PMID:11566871, PMID:33497735, PMID:486467
